One subsystem of iSF_1195, a genome-scale metabolic model of Shigella flexneri 2a str. 301: 14 reactions and 21 genes.

1. Fumarate reductase, EC 1.3.99.1
   2-Demethylmenaquinol 8 + Fumarate => 2-Demethylmenaquinone 8 + Succinate  (cytosol)
   Genes: frdD and frdC and frdB and frdA

2. Succinyl-CoA synthetase (ADP-forming), EC 6.2.1.5
   ATP + CoA + Succinate <=> ADP + Phosphate + Succinyl-CoA  (cytosol)
   Genes: sucC and sucD

3. Fumarase, EC 4.2.1.2
   Fumarate + H2O <=> L-Malate  (cytosol)
   Genes: fumA or fumC

4. Malate dehydrogenase, EC 1.1.1.37, 1.1.1.299
   L-Malate + NAD+ <=> H+ + NADH + Oxaloacetate  (cytosol)
   Genes: mdh

5. Citrate synthase, EC 2.3.3.16, 2.3.3.1, 2.3.3.3
   Acetyl-CoA + H2O + Oxaloacetate => Citrate + CoA + H+  (cytosol)
   Genes: gltA

6. Aconitase (half-reaction A, Citrate hydro-lyase), EC 4.2.1.3
   Citrate <=> Cis-Aconitate + H2O  (cytosol)
   Genes: acnB or acnA

7. Aconitase (half-reaction B, Isocitrate hydro-lyase), EC 4.2.1.3
   Cis-Aconitate + H2O <=> Isocitrate  (cytosol)
   Genes: acnB or acnA

8. Isocitrate dehydrogenase (NADP), EC 1.1.1.42
   Isocitrate + NADP+ <=> 2-Oxoglutarate + CO2 + NADPH  (cytosol)
   Genes: icdA

9. 2-Oxogluterate dehydrogenase, EC 1.2.1.52, 2.3.1.61, 1.8.1.4, 1.2.4.2
   2-Oxoglutarate + CoA + NAD+ => CO2 + NADH + Succinyl-CoA  (cytosol)
   Genes: lpdA and sucA and sucB

10. Citrate lyase, EC 4.1.3.6
   Citrate => Acetate + Oxaloacetate  (cytosol)
   Genes: (citF and citE and citD) and citX

11. Malate oxidase, EC 1.1.5.4
   L-Malate + O2 <=> Hydrogen peroxide + Oxaloacetate  (cytosol)

12. Malate dehydrogenase (ubiquinone 8 as acceptor)
   L-Malate + Ubiquinone-8 => Oxaloacetate + Ubiquinol-8  (cytosol)
   Genes: mqo

13. Malate dehydrogenase (menaquinone 8 as acceptor)
   L-Malate + Menaquinone 8 => Menaquinol 8 + Oxaloacetate  (cytosol)
   Genes: mqo

14. Fumarate reductase
   Fumarate + Menaquinol 8 => Menaquinone 8 + Succinate  (cytosol)
   Genes: frdD and frdC and frdB and frdA

Genes: acnB, acnA, lpdA, sucA, sucB, citF, citE, citD, citX, gltA, frdD, frdC, frdB, frdA, fumA, fumC, icdA, mdh, mqo, sucC, sucD

Subsystem: Citric Acid Cycle